Organism: Homo sapiens
Modification: dephosphorylation

Substrates and sites (the sources may list a subunit or partner of the modifying enzyme):
1. LPIN1: Ser106 [SIGNOR; PMID 17420445]

Enzyme: CTDNEP1
Protein name: CTD nuclear envelope phosphatase 1